Relations of Homo sapiens SIGLEC7 in Comparative Toxicogenomics Database, through Pathway Commons
Pathway Commons computed the links between genes from records about chemicals. Many just mean that two genes share a chemical or a treatment in the cited papers.

SIGLEC7 is affected by Arsenic Trioxide [PMID 20458559]; CGP 52608 [PMID 28238834]; all-trans-retinoic acid [PMID 33167477]; benzo[a]pyrene [PMID 27901495]; cadmium atom [PMID 35301059]; fonofos [PMID 22847954]; lead(0) [PMID 19921347]; nickel atom [PMID 24768652, 25583101]; parathion [PMID 22847954]; terbufos [PMID 22847954].
SIGLEC7 is in a complex with RORA.